Curated chemical-gene interactions, Comparative Toxicogenomics Database (part 10 of 14)
Organism: Homo sapiens

- [Estradiol co-treated with the compound] results in increased expression of IFIT1 mRNA (PMID 19619570)
- [Estradiol co-treated with the compound] results in decreased expression of IFIT3 mRNA (PMID 19619570)
- [Estradiol co-treated with the compound] results in increased expression of IFIT5 mRNA (PMID 19619570)
- [Estradiol co-treated with the compound] results in decreased expression of IFITM1 mRNA (PMID 19619570)
- [the compound co-treated with 2-methyl-2H-pyrazole-3-carboxylic acid (2-methyl-4-o-tolylazophenyl)amide] results in increased expression of IFRD1 mRNA (PMID 29704546)
- Cycloheximide inhibits the reaction [the compound results in decreased expression of IFT27 mRNA] (PMID 11007951)
- [the compound co-treated with Estradiol] inhibits the reaction [IGF1 protein results in increased uptake of Thymidine] (PMID 1332906)
- the compound inhibits the reaction [IGF1 protein results in decreased uptake of Thymidine] (PMID 1332906)
- [Agent Orange results in increased abundance of the compound] which affects the methylation of IGF2 gene (PMID 30373043)
- [Estradiol co-treated with the compound] results in decreased expression of IGF2 mRNA (PMID 19619570)
- [Estradiol co-treated with the compound] results in increased expression of IGFBP2 mRNA (PMID 19619570)
- [Estradiol co-treated with the compound] results in increased expression of IGFBP3 mRNA (PMID 19619570)
- [Estradiol co-treated with the compound] results in increased expression of IGFBP5 mRNA (PMID 19619570)
- [Estradiol co-treated with the compound] results in decreased expression of IGFBP6 mRNA (PMID 19619570)
- [the compound co-treated with Estradiol] results in increased expression of IGFBP6 mRNA (PMID 17978469)
- [the compound co-treated with Estradiol] results in increased expression of IGFBP6 protein (PMID 17978469)
- [Estradiol co-treated with the compound] results in decreased expression of IGSF1 mRNA (PMID 19619570)
- [Estradiol co-treated with the compound] results in increased expression of IGSF3 mRNA (PMID 19619570)
- [the compound co-treated with TGFB1 protein] results in increased expression of IKZF3 mRNA (PMID 27783946)
- [the compound co-treated with 2-methyl-2H-pyrazole-3-carboxylic acid (2-methyl-4-o-tolylazophenyl)amide] results in increased expression of IL11 mRNA (PMID 29704546)
- the compound inhibits the reaction [CL 075 results in increased expression of IL12A mRNA] (PMID 27783115)
- the compound inhibits the reaction [Lipopolysaccharides results in increased expression of IL12A mRNA] (PMID 27783115)
- the compound inhibits the reaction [Poly I-C results in increased expression of IL12A mRNA] (PMID 27783115)
- [the compound co-treated with Cycloheximide] results in increased expression of IL1A mRNA (PMID 19684285)
- 2-methyl-2H-pyrazole-3-carboxylic acid (2-methyl-4-o-tolylazophenyl)amide inhibits the reaction [[the compound co-treated with IL1B protein] results in increased expression of PDGFA mRNA] (PMID 23625689)
- 2-methyl-2H-pyrazole-3-carboxylic acid (2-methyl-4-o-tolylazophenyl)amide inhibits the reaction [the compound results in increased expression of IL1B mRNA] (PMID 23625689)
- 3',4'-dimethoxyflavone inhibits the reaction [the compound results in increased expression of IL1B protein] (PMID 15019843)
- 3-(4-methylphenylsulfonyl)-2-propenenitrile inhibits the reaction [the compound results in increased expression of IL1B mRNA] (PMID 18617548)
- 3'-methoxy-4'-nitroflavone inhibits the reaction [the compound results in increased expression of IL1B mRNA] (PMID 27783115)
- 4-(4-fluorophenyl)-2-(4-hydroxyphenyl)-5-(4-pyridyl)imidazole inhibits the reaction [the compound results in increased expression of IL1B mRNA] (PMID 15019843)
- 4-(4-fluorophenyl)-2-(4-hydroxyphenyl)-5-(4-pyridyl)imidazole inhibits the reaction [the compound results in increased expression of IL1B protein] (PMID 15019843)
- alpha-naphthoflavone inhibits the reaction [the compound results in increased expression of IL1B mRNA] (PMID 14993811, 18617548, 22262711)
- alpha-naphthoflavone inhibits the reaction [the compound results in increased expression of IL1B protein] (PMID 15019843)
- [IL1B protein co-treated with the compound] promotes the reaction [NFKB1 protein binds to IL6 promoter] (PMID 20511231)
- [IL1B protein co-treated with the compound] promotes the reaction [RELA protein modified form binds to IL6 promoter] (PMID 20511231)
- [IL1B protein co-treated with the compound] results in increased acetylation of RELA protein (PMID 20511231)
- [IL1B protein co-treated with the compound] results in increased expression of IL6 mRNA (PMID 20511231)
- [IL1B protein co-treated with the compound] results in increased expression of NFKBIZ protein (PMID 20511231)
- IL1RN protein inhibits the reaction [[IL1B protein co-treated with the compound] results in increased expression of IL6 mRNA] (PMID 20511231)
- KN 93 inhibits the reaction [the compound results in increased expression of IL1B mRNA] (PMID 18089838)
- Lipopolysaccharides promotes the reaction [the compound results in increased expression of IL1B mRNA] (PMID 27783115)
- pyrazolanthrone inhibits the reaction [the compound results in increased expression of IL1B mRNA] (PMID 15019843)
- pyrazolanthrone inhibits the reaction [the compound results in increased expression of IL1B protein] (PMID 15019843)
- RELB protein affects the reaction [the compound results in increased expression of IL1B mRNA] (PMID 27783115)
- Resveratrol inhibits the reaction [the compound results in increased expression of IL1B protein] (PMID 10496962)
- [the compound co-treated with Cycloheximide] results in increased expression of IL1B mRNA (PMID 19684285)
- [the compound co-treated with IL1B protein] results in increased expression of PDGFA mRNA (PMID 23625689)
- the compound inhibits the reaction [[IL1B protein co-treated with IL6 protein] results in increased expression of SAA1 mRNA] (PMID 21493753)
- the compound promotes the reaction [CL 075 results in increased expression of IL1B mRNA] (PMID 27783115)
- the compound promotes the reaction [IL1B protein results in increased expression of IL6 mRNA] (PMID 21104991)
- the compound promotes the reaction [Lipopolysaccharides results in increased expression of IL1B mRNA] (PMID 27783115)
- the compound promotes the reaction [Poly I-C results in increased expression of IL1B mRNA] (PMID 27783115)
- U 0126 inhibits the reaction [the compound results in increased expression of IL1B mRNA] (PMID 15019843, 18617548)
- U 0126 inhibits the reaction [the compound results in increased expression of IL1B protein] (PMID 15019843)
- [Estradiol co-treated with the compound] results in increased expression of IL1R1 mRNA (PMID 19619570)
- alpha-naphthoflavone inhibits the reaction [the compound results in increased expression of IL1RN mRNA] (PMID 22262711)
- [Estradiol co-treated with the compound] results in decreased expression of IL1RN mRNA (PMID 19619570)
- [Estradiol co-treated with the compound] results in decreased expression of IL24 mRNA (PMID 19619570)
- the compound results in increased expression of and results in increased secretion of IL24 protein (PMID 34995713)
- [Estradiol co-treated with the compound] results in decreased expression of IL27RA mRNA (PMID 19619570)
- the compound promotes the reaction [Triiodothyronine results in increased expression of IL32 mRNA] (PMID 14761676)
- 2-methyl-2H-pyrazole-3-carboxylic acid (2-methyl-4-o-tolylazophenyl)amide inhibits the reaction [the compound results in increased expression of IL33 mRNA] (PMID 37545493)
- 2-methyl-2H-pyrazole-3-carboxylic acid (2-methyl-4-o-tolylazophenyl)amide inhibits the reaction [the compound results in increased expression of IL33 mRNA alternative form] (PMID 31093659)
- kaempferol inhibits the reaction [the compound results in increased expression of IL33 mRNA] (PMID 37545493)
- 2-methyl-2H-pyrazole-3-carboxylic acid (2-methyl-4-o-tolylazophenyl)amide inhibits the reaction [the compound results in increased expression of IL6 mRNA] (PMID 23625689)
- [the compound co-treated with TNF protein] results in increased expression of IL6 mRNA (PMID 23396138)
- Cycloheximide inhibits the reaction [the compound results in increased expression of IL6ST mRNA] (PMID 11007951)
- [Estradiol co-treated with the compound] results in decreased expression of INAVA mRNA (PMID 19619570)
- [Estradiol co-treated with the compound] results in decreased expression of INHBE mRNA (PMID 19619570)
- Exenatide inhibits the reaction [the compound inhibits the reaction [Glucose results in increased secretion of INS protein alternative form]] (PMID 31776611)
- the compound inhibits the reaction [Glucose results in increased secretion of INS protein alternative form] (PMID 31776611)
- Cycloheximide inhibits the reaction [the compound results in increased expression of IQGAP1 mRNA] (PMID 11007951)
- [the compound co-treated with 2-methyl-2H-pyrazole-3-carboxylic acid (2-methyl-4-o-tolylazophenyl)amide] results in decreased expression of IRF1 mRNA (PMID 29704546)
- [Triiodothyronine co-treated with the compound] results in increased expression of IRF1 mRNA (PMID 14761676)
- [Estradiol co-treated with the compound] results in decreased expression of IRF7 mRNA (PMID 19619570)
- [Estradiol co-treated with the compound] results in decreased expression of IRS1 mRNA (PMID 15688983)
- the compound inhibits the reaction [Estradiol results in increased expression of IRS1 mRNA] (PMID 15688983)
- [the compound co-treated with 2-methyl-2H-pyrazole-3-carboxylic acid (2-methyl-4-o-tolylazophenyl)amide] results in decreased expression of IRX5 mRNA (PMID 29704546)
- [Estradiol co-treated with the compound] results in increased expression of ISG15 mRNA (PMID 19619570)
- [Estradiol co-treated with the compound] results in decreased expression of ISG20 mRNA (PMID 19619570)
- [the compound co-treated with 2-methyl-2H-pyrazole-3-carboxylic acid (2-methyl-4-o-tolylazophenyl)amide] results in increased expression of ISL2 mRNA (PMID 29704546)
- [Estradiol co-treated with the compound] results in decreased expression of ITGA2 mRNA (PMID 19619570)
- [the compound co-treated with 2-methyl-2H-pyrazole-3-carboxylic acid (2-methyl-4-o-tolylazophenyl)amide] results in decreased expression of ITGA5 mRNA (PMID 29704546)
- Cycloheximide inhibits the reaction [the compound results in increased expression of ITGB3 mRNA] (PMID 11007951)
- Cycloheximide inhibits the reaction [the compound results in increased expression of ITGB6 mRNA] (PMID 11007951)
- KN 93 inhibits the reaction [the compound results in increased expression of ITGB7 mRNA] (PMID 18089838)
- Cycloheximide inhibits the reaction [the compound results in increased expression of ITPR1 mRNA] (PMID 11007951)
- [the compound co-treated with 2-methyl-2H-pyrazole-3-carboxylic acid (2-methyl-4-o-tolylazophenyl)amide] results in decreased expression of ITPR1 mRNA (PMID 29704546)
- [Estradiol co-treated with the compound] results in decreased expression of JAG1 mRNA (PMID 19619570)
- [Estradiol co-treated with the compound] results in decreased expression of JAK2 mRNA (PMID 19619570)
- 2-(2-amino-3-methoxyphenyl)-4H-1-benzopyran-4-one inhibits the reaction [the compound results in increased phosphorylation of JUN protein] (PMID 24469321)
- alpha-naphthoflavone inhibits the reaction [the compound results in increased phosphorylation of JUN protein] (PMID 15019843)
- JUN protein affects the reaction [the compound results in increased activity of MMP9 protein] (PMID 19371443)
- JUN protein affects the reaction [the compound results in increased expression of MMP9 mRNA] (PMID 19371443)
- pyrazolanthrone inhibits the reaction [the compound results in increased phosphorylation of JUN protein] (PMID 15019843, 24469321)
- the compound promotes the reaction [JUN protein binds to MMP1 promoter] (PMID 24469321)
- the compound results in increased phosphorylation of and affects the localization of JUN protein (PMID 24469321)
- [the compound co-treated with 2-methyl-2H-pyrazole-3-carboxylic acid (2-methyl-4-o-tolylazophenyl)amide] results in increased expression of KANK1 mRNA (PMID 29704546)
- [the compound co-treated with Cycloheximide] results in increased expression of KANK1 mRNA (PMID 19684285)
- [Estradiol co-treated with the compound] results in increased expression of KAT2B mRNA (PMID 19619570)
- Endosulfan inhibits the reaction [the compound results in decreased expression of KCNB1 mRNA] (PMID 26159488)
- [Estradiol co-treated with the compound] results in increased expression of KCNE4 mRNA (PMID 19619570)
- [Estradiol co-treated with the compound] results in decreased expression of KCNJ8 mRNA (PMID 19619570)
- [the compound co-treated with 2-methyl-2H-pyrazole-3-carboxylic acid (2-methyl-4-o-tolylazophenyl)amide] results in decreased expression of KCNK3 mRNA (PMID 29704546)
- [Endosulfan co-treated with the compound] results in increased expression of KIAA0930 mRNA (PMID 26159488)
- [the compound co-treated with Cycloheximide] results in increased expression of KIAA0930 mRNA (PMID 19684285)
- the compound promotes the reaction [Estradiol results in decreased expression of KLF10 mRNA] (PMID 11179685)
- [the compound co-treated with 2-methyl-2H-pyrazole-3-carboxylic acid (2-methyl-4-o-tolylazophenyl)amide] results in decreased expression of KLF11 mRNA (PMID 29704546)
- [Estradiol co-treated with the compound] results in decreased expression of KLF4 mRNA (PMID 19619570)
- [the compound co-treated with 2-methyl-2H-pyrazole-3-carboxylic acid (2-methyl-4-o-tolylazophenyl)amide] results in decreased expression of KLHL15 mRNA (PMID 29704546)
- [Estradiol co-treated with the compound] results in decreased expression of KLK11 mRNA (PMID 19619570)
- [Estradiol co-treated with the compound] results in decreased expression of KLK6 mRNA (PMID 19619570)
- Cycloheximide inhibits the reaction [the compound results in increased expression of KRAS mRNA] (PMID 11007951)
- [Triiodothyronine co-treated with the compound] results in decreased expression of KRT13 mRNA (PMID 14761676)
- [Estradiol co-treated with the compound] results in decreased expression of KRT17 mRNA (PMID 19619570)
- the compound inhibits the reaction [Estradiol results in increased expression of KRT18 mRNA] (PMID 11179685)
- the compound inhibits the reaction [Estradiol results in increased expression of KRT19 mRNA] (PMID 11179685)
- [Estradiol co-treated with the compound] results in decreased expression of KRT23 mRNA (PMID 19619570)
- [Estradiol co-treated with the compound] results in decreased expression of KRT6A mRNA (PMID 19619570)
- [Estradiol co-treated with the compound] results in decreased expression of KRT6B mRNA (PMID 19619570)
- [Estradiol co-treated with the compound] results in decreased expression of KRT81 mRNA (PMID 19619570)
- Endosulfan inhibits the reaction [the compound results in increased expression of KRTAP21-1 mRNA] (PMID 26159488)
- [the compound co-treated with Cycloheximide] results in increased expression of KRTCAP2 mRNA (PMID 19684285)
- [Estradiol co-treated with the compound] results in increased expression of LAMA3 mRNA (PMID 19619570)
- [Estradiol co-treated with the compound] results in decreased expression of LAMC2 mRNA (PMID 19619570)
- [Estradiol co-treated with the compound] results in decreased expression of LAMP3 mRNA (PMID 19619570)
- 2-methyl-2H-pyrazole-3-carboxylic acid (2-methyl-4-o-tolylazophenyl)amide inhibits the reaction [the compound results in increased expression of LCK protein] (PMID 29860352)
- Cycloheximide inhibits the reaction [the compound results in increased expression of LCK mRNA] (PMID 11007951)
- [Estradiol co-treated with the compound] results in increased expression of LCN2 mRNA (PMID 19619570)
- 2-methyl-2H-pyrazole-3-carboxylic acid (2-methyl-4-o-tolylazophenyl)amide inhibits the reaction [the compound results in decreased expression of LDHA mRNA] (PMID 23152189)
- alpha-naphthoflavone inhibits the reaction [the compound results in decreased expression of LDHA mRNA] (PMID 23152189)
- [Estradiol co-treated with the compound] results in increased expression of LDLRAD4 mRNA (PMID 19619570)
- [Estradiol co-treated with the compound] results in increased expression of LDOC1 mRNA (PMID 19619570)
- [Estradiol co-treated with the compound] results in increased expression of LGALS3BP mRNA (PMID 19619570)
- [Estradiol co-treated with the compound] results in increased expression of LGALS8 mRNA (PMID 19619570)
- [the compound co-treated with 2-methyl-2H-pyrazole-3-carboxylic acid (2-methyl-4-o-tolylazophenyl)amide] results in decreased expression of LGALS8 mRNA (PMID 29704546)
- alpha-naphthoflavone inhibits the reaction [the compound results in increased expression of LHCGR protein] (PMID 20823264)
- [Estradiol co-treated with the compound] results in increased expression of LIMCH1 mRNA (PMID 19619570)
- [Estradiol co-treated with the compound] results in increased expression of LIN7A mRNA (PMID 19619570)
- the compound inhibits the reaction [Endosulfan results in decreased expression of LINC00052 mRNA] (PMID 26159488)
- [Estradiol co-treated with the compound] results in increased expression of LINC00312 mRNA (PMID 19619570)
- [the compound co-treated with 2-methyl-2H-pyrazole-3-carboxylic acid (2-methyl-4-o-tolylazophenyl)amide] results in decreased expression of LINC00691 mRNA (PMID 29704546)
- [Endosulfan co-treated with the compound] results in increased expression of LINC00917 mRNA (PMID 26159488)
- [the compound co-treated with 2-methyl-2H-pyrazole-3-carboxylic acid (2-methyl-4-o-tolylazophenyl)amide] results in decreased expression of LINC01512 mRNA (PMID 29704546)
- [the compound co-treated with 2-methyl-2H-pyrazole-3-carboxylic acid (2-methyl-4-o-tolylazophenyl)amide] results in decreased expression of LINC-PINT mRNA (PMID 29704546)
- the compound inhibits the reaction [Endosulfan results in decreased expression of LIPI mRNA] (PMID 26159488)
- [Estradiol co-treated with the compound] results in increased expression of LMCD1 mRNA (PMID 19619570)
- Cycloheximide inhibits the reaction [the compound results in increased expression of LMO7 mRNA] (PMID 11007951)
- [the compound co-treated with 2-methyl-2H-pyrazole-3-carboxylic acid (2-methyl-4-o-tolylazophenyl)amide] results in increased expression of LNX2 mRNA (PMID 29704546)
- [Estradiol co-treated with the compound] results in increased expression of LOXL1 mRNA (PMID 19619570)
- Cycloheximide inhibits the reaction [the compound results in increased expression of LPXN mRNA] (PMID 11007951)
- [the compound co-treated with 2-methyl-2H-pyrazole-3-carboxylic acid (2-methyl-4-o-tolylazophenyl)amide] results in increased expression of LRP4 mRNA (PMID 29704546)
- [Estradiol co-treated with the compound] results in increased expression of LRP5 mRNA (PMID 19619570)
- [Endosulfan co-treated with the compound] results in decreased expression of LRRC31 mRNA (PMID 26159488)
- [the compound co-treated with 2-methyl-2H-pyrazole-3-carboxylic acid (2-methyl-4-o-tolylazophenyl)amide] results in decreased expression of LSR mRNA (PMID 29704546)
- [Triiodothyronine co-treated with the compound] results in decreased expression of LTB4R mRNA (PMID 14761676)
- [Estradiol co-treated with the compound] results in increased expression of LXN mRNA (PMID 19619570)
- [Estradiol co-treated with the compound] results in decreased expression of LYN mRNA (PMID 19619570)
- [[Defoliants, Chemical results in increased abundance of Agent Orange] which results in increased abundance of the compound] which results in decreased methylation of LYNX1 gene (PMID 33849548)
- [the compound co-treated with 2-methyl-2H-pyrazole-3-carboxylic acid (2-methyl-4-o-tolylazophenyl)amide] results in decreased expression of LYPLA2P1 mRNA (PMID 29704546)
- [Estradiol co-treated with the compound] results in increased expression of MAFF mRNA (PMID 19619570)
- the compound inhibits the reaction [Estradiol results in increased expression of MAGEA9 mRNA] (PMID 11179685)
- [Estradiol co-treated with the compound] results in decreased expression of MALL mRNA (PMID 19619570)
- [Estradiol co-treated with the compound] results in decreased expression of MAP3K5 mRNA (PMID 19619570)
- 1,2-bis(2-aminophenoxy)ethane N,N,N',N'-tetraacetic acid acetoxymethyl ester inhibits the reaction [the compound results in increased phosphorylation of MAPK1 protein] (PMID 24469321)
- 3'-methoxy-4'-nitroflavone inhibits the reaction [the compound results in increased phosphorylation of and results in increased activity of MAPK1 protein] (PMID 12668121)
- alpha-naphthoflavone inhibits the reaction [[the compound co-treated with Oxygen deficiency] results in increased phosphorylation of MAPK1 protein] (PMID 19578757)
- batimastat inhibits the reaction [the compound results in increased activity of MAPK1 protein] (PMID 27117977)
- KN 62 inhibits the reaction [the compound results in increased phosphorylation of MAPK1 protein] (PMID 24469321)
- RTKI cpd inhibits the reaction [the compound results in increased phosphorylation of and results in increased activity of MAPK1 protein] (PMID 11309286)
- [the compound co-treated with Oxygen deficiency] results in increased phosphorylation of MAPK1 protein (PMID 19578757)
- the compound results in increased phosphorylation of and results in increased activity of MAPK1 protein (PMID 11309286, 12668121, 17223712)
- the compound results in increased phosphorylation of and results in increased expression of MAPK1 protein (PMID 16051281)
- 1,2-bis(2-aminophenoxy)ethane N,N,N',N'-tetraacetic acid acetoxymethyl ester inhibits the reaction [the compound results in increased phosphorylation of MAPK3 protein] (PMID 24469321)
- 3'-methoxy-4'-nitroflavone inhibits the reaction [the compound results in increased phosphorylation of and results in increased activity of MAPK3 protein] (PMID 12668121)
- alpha-naphthoflavone inhibits the reaction [[the compound co-treated with Oxygen deficiency] results in increased phosphorylation of MAPK3 protein] (PMID 19578757)
- batimastat inhibits the reaction [the compound results in increased activity of MAPK3 protein] (PMID 27117977)
- KN 62 inhibits the reaction [the compound results in increased phosphorylation of MAPK3 protein] (PMID 24469321)
- RTKI cpd inhibits the reaction [the compound results in increased phosphorylation of and results in increased activity of MAPK3 protein] (PMID 11309286)
- [the compound co-treated with Oxygen deficiency] results in increased phosphorylation of MAPK3 protein (PMID 19578757)
- the compound results in increased phosphorylation of and results in increased activity of MAPK3 protein (PMID 11309286, 12668121, 17223712)
- Cycloheximide inhibits the reaction [the compound results in increased expression of MAPK7 mRNA] (PMID 11007951)
- [the compound co-treated with Cycloheximide] results in increased expression of MAPK7 mRNA (PMID 19684285)
- 1,2-bis(2-aminophenoxy)ethane N,N,N',N'-tetraacetic acid acetoxymethyl ester inhibits the reaction [the compound results in increased phosphorylation of MAPK8 protein] (PMID 24469321)
- KN 62 inhibits the reaction [the compound results in increased phosphorylation of MAPK8 protein] (PMID 24469321)
- MAPK8 affects the susceptibility to the compound (PMID 9677421)
- MAPK8 results in increased susceptibility to the compound (PMID 9677421)
- the compound results in increased phosphorylation of and results in increased activity of MAPK8 protein (PMID 16619036)
- [Estradiol co-treated with the compound] results in increased expression of MATN2 mRNA (PMID 19619570)
- [Estradiol co-treated with the compound] results in increased expression of MB mRNA (PMID 19619570)
- [Endosulfan co-treated with the compound] results in increased expression of MBL2 mRNA (PMID 26159488)
- [the compound co-treated with 3,4,5,3',4'-pentachlorobiphenyl co-treated with 2,4,5,2',4',5'-hexachlorobiphenyl co-treated with perfluorooctane sulfonic acid co-treated with hexabromocyclododecane co-treated with 2,2',4,4'-tetrabromodiphenyl ether co-treated with tributyltin co-treated with methylmercuric chloride] results in increased expression of MC2R mRNA (PMID 25765474)
- [the compound co-treated with 3,4,5,3',4'-pentachlorobiphenyl co-treated with 2,4,5,2',4',5'-hexachlorobiphenyl co-treated with perfluorooctane sulfonic acid] results in increased expression of MC2R mRNA (PMID 25765474)
- [Estradiol co-treated with the compound] results in increased expression of MCCC1 mRNA (PMID 19619570)
- [Estradiol co-treated with the compound] results in decreased expression of MCCC2 mRNA (PMID 19619570)
- Endosulfan inhibits the reaction [the compound results in decreased expression of MCF2 mRNA] (PMID 26159488)
- [Endosulfan co-treated with the compound] results in increased expression of MCM2 mRNA (PMID 26159488)
- [Endosulfan co-treated with the compound] results in increased expression of MCM5 mRNA (PMID 26159488)
- Cycloheximide promotes the reaction [the compound results in decreased expression of MDK mRNA] (PMID 11007951)
- alpha-naphthoflavone inhibits the reaction [the compound promotes the reaction [Oxygen deficiency results in increased expression of MDM2 mRNA]] (PMID 19578757)
- alpha-naphthoflavone inhibits the reaction [the compound results in increased expression of MDM2 mRNA] (PMID 19578757)
- the compound promotes the reaction [Oxygen deficiency results in increased expression of MDM2 mRNA] (PMID 19578757)
- the compound promotes the reaction [Oxygen deficiency results in increased expression of MDM2 protein] (PMID 19578757)
- the compound results in decreased susceptibility to [1-nitropyrene results in increased expression of MDM2 protein] (PMID 22044530)
- the compound results in decreased susceptibility to [1-nitropyrene results in increased expression of MDM2 protein modified form] (PMID 22044530)
- [Estradiol co-treated with the compound] results in increased expression of ME1 mRNA (PMID 19619570)
- [Estradiol co-treated with the compound] results in decreased expression of ME3 mRNA (PMID 19619570)
- 2-methyl-2H-pyrazole-3-carboxylic acid (2-methyl-4-o-tolylazophenyl)amide affects the reaction [the compound results in increased expression of MED1 mRNA] (PMID 29704546)
- [the compound co-treated with 2-methyl-2H-pyrazole-3-carboxylic acid (2-methyl-4-o-tolylazophenyl)amide] results in increased expression of MED13L mRNA (PMID 29704546)
- [the compound co-treated with 2-methyl-2H-pyrazole-3-carboxylic acid (2-methyl-4-o-tolylazophenyl)amide] results in increased expression of MED8 mRNA (PMID 29704546)
- [the compound co-treated with 2-methyl-2H-pyrazole-3-carboxylic acid (2-methyl-4-o-tolylazophenyl)amide] results in decreased expression of MEGF6 mRNA (PMID 29704546)
- [the compound co-treated with 2-methyl-2H-pyrazole-3-carboxylic acid (2-methyl-4-o-tolylazophenyl)amide] results in increased expression of MEIS3 mRNA (PMID 29704546)
- [the compound co-treated with 2-methyl-2H-pyrazole-3-carboxylic acid (2-methyl-4-o-tolylazophenyl)amide] results in increased expression of METTL9 mRNA (PMID 29704546)
- [Estradiol co-treated with the compound] results in increased expression of MFAP3L mRNA (PMID 19619570)
- [Estradiol co-treated with the compound] results in decreased expression of MGP mRNA (PMID 19619570)
- the compound promotes the reaction [[MIR335 mRNA binds to SOX4 3' UTR] which results in decreased expression of SOX4 mRNA] (PMID 22034498)
- [the compound co-treated with 2-methyl-2H-pyrazole-3-carboxylic acid (2-methyl-4-o-tolylazophenyl)amide] results in decreased expression of MIR488 mRNA (PMID 29704546)
- [Estradiol co-treated with the compound] results in decreased expression of MITF mRNA (PMID 19619570)
- [Endosulfan co-treated with the compound] results in increased expression of MLLT1 mRNA (PMID 26159488)
- [Estradiol co-treated with the compound] results in increased expression of MLLT11 mRNA (PMID 19619570)
- [the compound co-treated with 2-methyl-2H-pyrazole-3-carboxylic acid (2-methyl-4-o-tolylazophenyl)amide] results in decreased expression of MLXIPL mRNA (PMID 29704546)
- [Estradiol co-treated with the compound] results in increased expression of MME mRNA (PMID 19619570)
- 1,2-bis(2-aminophenoxy)ethane N,N,N',N'-tetraacetic acid acetoxymethyl ester inhibits the reaction [the compound results in increased expression of MMP1 protein] (PMID 24469321)
- 2-(2-amino-3-methoxyphenyl)-4H-1-benzopyran-4-one inhibits the reaction [the compound results in increased expression of and results in increased activity of MMP1 protein] (PMID 24469321)
- 2-methyl-2H-pyrazole-3-carboxylic acid (2-methyl-4-o-tolylazophenyl)amide inhibits the reaction [the compound results in increased expression of MMP1 mRNA] (PMID 23625689)
- alpha-naphthoflavone inhibits the reaction [the compound results in increased expression of MMP1 mRNA] (PMID 15075337)
- alpha-naphthoflavone inhibits the reaction [Tretinoin promotes the reaction [the compound results in increased expression of MMP1 mRNA]] (PMID 15075337)
- Cycloheximide inhibits the reaction [the compound results in increased expression of MMP1 mRNA] (PMID 15075337)
- KN 62 inhibits the reaction [the compound results in increased expression of MMP1 protein] (PMID 24469321)
- MMP1 protein affects the reaction [the compound results in increased activity of MMP2 protein] (PMID 24469321)
- MMP1 protein affects the reaction [the compound results in increased activity of MMP9 protein] (PMID 24469321)
- pyrazolanthrone inhibits the reaction [the compound results in increased expression of and results in increased activity of MMP1 protein] (PMID 24469321)
- SB 203580 inhibits the reaction [the compound results in increased expression of and results in increased activity of MMP1 protein] (PMID 24469321)

Compound: Tetrachlorodibenzodioxin (MeSH D013749)
